cis-37-C58oyl-ACP (cpd16928) in ModelSEED biochemistry

formula C69H133N2O9PRS, charge -1, mass 1197.0

Formed in:
- S-Adenosyl-L-methionine + cis-37-C57oyl-ACP <=> S-Adenosyl-homocysteine + H+ + cis-37-C58oyl-ACP (rxn13491)
Consumed in:
- S-Adenosyl-L-methionine + cis-37-C58oyl-ACP <=> S-Adenosyl-homocysteine + H+ + cis-cyclopropane-methoxy-meroacid-1-ACP (rxn13444)